LINC00710 (Homo sapiens): relations recorded in Comparative Toxicogenomics Database

LINC00710 is affected by benzo[a]pyrene [PMID 27901495].